MNXR97674: DGTP transport via dUDP antiport

Reaction: dGTP [side 1] + dUDP [side 2] = dGTP [side 2] + dUDP [side 1]
Mass and charge balanced. Transport between compartments.
Compounds:
- dGTP (MNXM344; chebi:61429), C10H12N5O13P3, charge -4, SMILES NC1=NC2=C(N=CN2[C@H]2C[C@H](O)[C@@H](COP(=O)([O-])OP(=O)([O-])OP(=O)([O-])[O-])O2)C(=O)N1
- dUDP (MNXM572; chebi:60471), C9H11N2O11P2, charge -3, SMILES O=C1C=CN([C@H]2C[C@H](O)[C@@H](COP(=O)([O-])OP(=O)([O-])[O-])O2)C(=O)N1

The same reaction in each source database:
- BiGG DNDPt60m (DGTP transport via dUDP antiport): DUDP C9H11N2O11P2 [cytosol] + DGTP C10H12N5O13P3 [mitochondrion] = DGTP C10H12N5O13P3 [cytosol] + DUDP C9H11N2O11P2 [mitochondrion]
- VMH DNDPt60m: dGTP [cytosol] + dUDP [mitochondrion] => dGTP [mitochondrion] + dUDP [cytosol]
